Ncapd3 (MGI:MGI:2142989)
GO-CAM causal activity model. Organism: Mus musculus.

Annotated activities:
- Ncapd3 acts causally upstream of or within meiotic chromosome separation (occurs in oocyte) [PMID 21795393]
Other statements:
- Ncapd3 (located in condensed chromosome (part of oocyte)) [PMID 21795393]
- Ncapd3 (located in germinal vesicle (part of oocyte)) [PMID 21795393]
- Ncapd3 (located in kinetochore (part of primary oocyte)) [PMID 21795393]
- Ncapd3 (part of condensin complex (part of oocyte)) [PMID 21795393]